EC 4.3.1.24: phenylalanine ammonia-lyase (BRENDA) (part 4 of 7)
Reaction: L-phenylalanine = trans-cinnamate + NH3

Sarkissian, C.N.; Gamez, A.; Wang, L.; Charbonneau, M.; Fitzpatrick, P.; Lemontt, J.F.; Zhao, B.; Vellard, M.; Bell, S.M.; Henschell, C.; Lambert, A.; Tsuruda, L.; Stevens, R.C.; Scriver, C.R. Preclinical evaluation of multiple species of PEGylated recombinant phenylalanine ammonia lyase for the treatment of phenylketonuria (2008), Proc. Natl. Acad. Sci. USA, 105, 20894-20899.
Organisms: Trichormus variabilis
Natural substrates and products: L-phenylalanine -> (E)-cinnamate + NH3
Variants: C503S/C565S (the mutant shows high protein stability and is very efficient as protein therapeutics in treatment of phenylketonuria, PKU, with lowered phenylalanine levels in both vascular space and brain tissue over a 90 day trial period, resulting in reduced manifestations associated with PKU, including reversal of PKU-associated hypopigmentation and enhanced animal health in a mouse model, the wild-type enzyme is less efective, overview); R91K (the mutant shows increased activity compared to the wild-type enzyme)
Names used: PAL

He, X.; Gao, S. Changes of antioxidant enzyme and phenylalanine ammonia-lyase activities during Chimonanthus praecox seed maturation (2008), Z. Naturforsch. C, 63, 569-573.
Organisms: Chimonanthus praecox
Natural substrates and products: L-phenylalanine -> (E)-cinnamate + NH3 (the enzyme is part of the plant's defense system, especially in the early stages of seed maturation)
Substrates and products: L-phenylalanine -> (E)-cinnamate + NH3
Activators (+): the enzyme activity is stimulated by chilling, wounding, UV-B light, ozone, pathogen invasion, and plant hormones
Specific activity: activity in seeds during maturation, overview
Source tissue: seed (enzyme activity changes during seed maturation and decreases steadily for up to 15 weeks after flowering from 336 to 211 U per g fresh weight, inverse relationship between enzyme protein content and activity)
pH optimum: 8.8 (assay at)
Temperature optimum: 30 °C (assay at)
Names used: PAL

Kovacik, J.; Klejdus, B.; Backor, M. Phenolic metabolism of Matricaria chamomilla plants exposed to nickel (2009), J. Plant Physiol., 166, 1460-1464.
Organisms: Matricaria chamomilla
Expression: PAL activity increases in both the leaf rosettes and the roots of Ni-treated chamomile (0.003-0.12 mM for 10 days) (up-regulated)
Source tissue: leaf; root
Names used: EC 4.3.1.5 formerly; PAL

Reichert, A.I.; He, X.Z.; Dixon, R.A. Phenylalanine ammonia-lyase (PAL) from tobacco (Nicotiana tabacum): characterization of the four tobacco PAL genes and active heterotetrameric enzymes (2009), Biochem. J., 424, 233-242.
Organisms: Nicotiana tabacum
Protein: LOC107769293 (C6ZIA5), TPA1 (P25872), PALA (P35513), P45733 (LOC107769293 (C6ZIA5): isoform PAL4; cultivar Xanthi; TPA1 (P25872): isoform PAL1; cultivar Xanthi; PALA (P35513): isoform PAL2; cultivar Xanthi; P45733: isoform PAL3; cultivar Xanthi)
Substrates and products: L-phenylalanine -> (E)-cinnamate + NH3
Inhibitors (-): 2-mercaptoethanol (competitive inhibition; competitive inhibition; competitive inhibition; competitive inhibition)
Ki: 3 mM for 2-mercaptoethanol (isoform PAL1)
KM: 0.0364 mM for L-phenylalanine (isoform PAL3, at 30°C in 50 mM Tris/HCl, pH 8.5); 0.0395 mM for L-phenylalanine (isoform PAL2, at 30°C in 50 mM Tris/HCl, pH 8.5); 0.0524 mM for L-phenylalanine (isoform PAL4, at 30°C in 50 mM Tris/HCl, pH 8.5); 0.0598 mM for L-phenylalanine (isoform PAL1, at 30°C in 50 mM Tris/HCl, pH 8.5)
kcat: 0.78 s-1 for L-phenylalanine (isoform PAL3, at 30°C in 50 mM Tris/HCl, pH 8.5); 1.09 s-1 for L-phenylalanine (isoform PAL1, at 30°C in 50 mM Tris/HCl, pH 8.5); 1.14 s-1 for L-phenylalanine (isoform PAL2, at 30°C in 50 mM Tris/HCl, pH 8.5); 1.53 s-1 for L-phenylalanine (isoform PAL4, at 30°C in 50 mM Tris/HCl, pH 8.5)
kcat/KM: 18.28 mM-1 s-1 for L-phenylalanine (isoform PAL1, at 30°C in 50 mM Tris/HCl, pH 8.5); 21.1 mM-1 s-1 for L-phenylalanine (isoform PAL3, at 30°C in 50 mM Tris/HCl, pH 8.5); 28.93 mM-1 s-1 for L-phenylalanine (isoform PAL2, at 30°C in 50 mM Tris/HCl, pH 8.5); 29.09 mM-1 s-1 for L-phenylalanine (isoform PAL4, at 30°C in 50 mM Tris/HCl, pH 8.5)
Function: metabolism (L-phenylalanine ammonia-lyase is the first enzyme of phenylpropanoid biosynthesis)
Expression: up-regulated (expression of PAL transcripts peak 4 h after exposure to 0.05 mg/ml yeast elicitor, whereas 0.025 mM methyl jasmonate induction of PAL transcripts is slower)
Source tissue: leaf; petal; pith; root; stamen; stem cortex; xylem
Subunits: heterotetramer
Molecular weight: 70000 Da (SDS-PAGE); 262000 Da (PAL1 with a C-terminal His-tag, gel filtration)
pI: 6.8 (isoform PAL1 with His-tag, isoelectric focusing)
Storage: -80°C, storage buffer, several months, no loss of activity
Cloning: C- or N-terminal His-tagged enzymes are expressed in Escherichia coli Rosetta 2 (DE3) cells
Purification: using the MagneHis protein purification system
Names used: L-phenylalanine ammonia-lyase; PAL; PAL1; PAL2; PAL3

Hao, G.; Du, X.; Zhao, F.; Ji, H. Fungal endophytes-induced abscisic acid is required for flavonoid accumulation in suspension cells of Ginkgo biloba (2010), Biotechnol. Lett., 32, 305-314.
Organisms: Ginkgo biloba
Protein: cultivar Da jing zhui
Substrates and products: L-phenylalanine -> (E)-cinnamate + NH3
Activators (+): abscisic acid (exogenous application of abscisic acid (up to 0.08 mM) enhances PAL activity); fluridone (effective in increase of PAL activity)
Source tissue: leaf
Names used: PAL

Chawade, A.; Sikora, P.; Brautigam, M.; Larsson, M.; Vivekanand, V.; Nakash, M.A.; Chen, T.; Olsson, O. Development and characterization of an oat TILLING-population and identification of mutations in lignin and beta-glucan biosynthesis genes (2010), BMC Plant Biol., 10, 86.
Organisms: Avena sativa
Protein: D0E576
Substrates and products: L-phenylalanine -> (E)-cinnamate + NH3
Names used: PAL

Kumari, R.; Singh, S.; Agrawal, S.B. Combined effects of Psoralens and ultraviolet-B on growth, pigmentation and biochemical parameters of Abelmoschus esculentus L (2009), Ecotoxicol. Environ. Saf., 72, 1129-1136.
Organisms: Abelmoschus esculentus
Substrates and products: L-phenylalanine -> (E)-cinnamate + NH3
Expression: up-regulated (increase in phenyl alanine ammonia lyase activity is observed at both the treatments of supplemental UV-B (pre-treatment of Psoralens against supplemental UV-B and supplemental UV-B) with maximum increment of 42.9% at pre-treatment of Psoralens against supplemental UV-B followed by 14.8% in supplemental UV-B as compared to the control at 20 days after germination)
Names used: PAL

Cao, S.; Zheng, Y.; Wang, K.; Rui, H.; Tang, S. Effect of methyl jasmonate on cell wall modification of loquat fruit in relation to chilling injury after harvest (2010), Food Chem., 118, 641-647.
Organisms: Rhaphiolepis bibas
Substrates and products: L-phenylalanine -> (E)-cinnamate + NH3
Expression: down-regulated (methyl jasmonate treatment during storage significantly inhibits the increase in activity of PAL)
Source tissue: fruit
Names used: EC 4.3.1.5 (formerly); PAL

Ortega-Garcia, F.; Peragon, J. Phenylalanine ammonia-lyase, polyphenol oxidase, and phenol concentration in fruits of Olea europaea L. cv. Picual, Verdial, Arbequina, and Frantoio during ripening (2009), J. Agric. Food Chem., 57, 10331-10340.
Organisms: Olea europaea
Protein: cultivars Picual, Verdial, Arbequina, and Frantoio
Substrates and products: L-phenylalanine -> (E)-cinnamate + NH3
KM: 0.06-0.18 mM for L-phenylalanine (enzyme from cultivar Verdial, in 37.5 mM borate buffer pH 8.8, at 40°C); 0.12-0.25 mM for L-phenylalanine (enzyme from cultivar Arbequina, in 37.5 mM borate buffer pH 8.8, at 40°C); 0.13-0.32 mM for L-phenylalanine (enzyme from cultivar Frantonio, in 37.5 mM borate buffer pH 8.8, at 40°C); 0.23-0.3 mM for L-phenylalanine (enzyme from cultivar Picual, in 37.5 mM borate buffer pH 8.8, at 40°C)
Source tissue: fruit
Names used: EC 4.3.1.5 (formerly); PAL

Cao, S.; Hu, Z.; Zheng, Y.; Lu, B. Effect of BTH on anthocyanin content and activities of related enzymes in Strawberry after harvest (2010), J. Agric. Food Chem., 58, 5801-5805.
Organisms: Fragaria x ananassa
Substrates and products: L-phenylalanine -> (E)-cinnamate + NH3 (assay at 40°C, pH 7.8)
Activators (+): S-methyl 1,2,3-benzothiadiazole-7-carbothioate (treatment of fruits)
Specific activity: 44.5 U/mg protein, 1 unit is defined as the amount of enzyme causing an increase in absorbtion
pH optimum: 7.8 (assay at)
Temperature optimum: 40 °C (assay at)
Names used: PAL; phenylalanine ammonia lyase

Xiao, W.; Cheng, J.; Yuan, Y. Spatial-temporal distribution of nitric oxide involved in regulation of phenylalanine ammonialyase activation and Taxol production in immobilized Taxus cuspidata cells (2009), J. Biotechnol., 139, 222-228.
Organisms: Taxus cuspidata
Substrates and products: L-phenylalanine -> (E)-cinnamate + NH3
Inhibitors (-): 2-phenyl-4,4,5,5-tetramethyl-imidazoline-1-oxyl-3-oxide (partially blocks PAL activity in immobilized cells); Nomega-Nitro-L-arginine (partially blocks PAL activity in immobilized cells)
Expression: up-regulated (PAL activity of the 20-day-old immobilized Taxus cuspidata cells increases by 11% after 4 h treatment with 0.02 mM sodium nitroprusside)
Source tissue: stem
Names used: PAL

Sircar, D.; Mitra, A. Accumulation of p-hydroxybenzoic acid in hairy roots of Daucus carota 2: confirming biosynthetic steps through feeding of inhibitors and precursors (2009), J. Plant Physiol., 166, 1370-1380.
Organisms: Daucus carota
Substrates and products: L-phenylalanine -> (E)-cinnamate + NH3
Inhibitors (-): aminooxyacetic acid (a reduction in PAL activity is observed in hairy roots, supplemented with 0.5-1 mM aminooxyacetic acid)
Source tissue: hairy root
Names used: PAL

Taheri, P.; Tarighi, S. Riboflavin induces resistance in rice against Rhizoctonia solani via jasmonate-mediated priming of phenylpropanoid pathway (2010), J. Plant Physiol., 167, 201-208.
Organisms: Oryza sativa
Natural substrates and products: L-phenylalanine -> (E)-cinnamate + NH3
Function: metabolism (PAL is a major marker of phenylpropanoid pathway)
Expression: up-regulated (in riboflavin-treated inoculated plants, upregulation of PAL expression is detected downstream of lipoxygenase upregulation)
Source tissue: leaf
Names used: PAL

Wada, K.C.; Yamada, M.; Shiraya, T.; Takeno, K. Salicylic acid and the flowering gene FLOWERING LOCUS T homolog are involved in poor-nutrition stress-induced flowering of Pharbitis nil (2010), J. Plant Physiol., 167, 447-452.
Organisms: Ipomoea nil
Protein: synonym Ipomoea nil, variants Violet and Tendan
Natural substrates and products: L-phenylalanine -> (E)-cinnamate + NH3
Inhibitors (-): aminooxyacetic acid
Names used: PAL

Villarreal, N.M.; Bustamante, C.A.; Civello, P.M.; Martinez, G.A. Effect of ethylene and 1-MCP treatments on strawberry fruit ripening (2010), J. Sci. Food Agric., 90, 683-689.
Organisms: Fragaria x ananassa
Expression: up-regulated (PAL activity increases after 48 h of incubation with ethephon at 22°C and during fruit ripening)
Source tissue: fruit
Names used: PAL

Mishra, A.K.; Sharma, K.; Misra, R.S. Cloning and characterization of cDNA encoding an elicitor of Phytophthora colocasiae (2010), Microbiol. Res., 165, 97-107.
Organisms: Phytophthora colocasiae
Protein: cultivars Telia and Muktateshi
Expression: up-regulated (Muktakeshi cultivar shows a higher increase in the PAL activity with the concentrations of the 0.0012 mg/l eliciting solution in the cell suspension culture medium)
Names used: L-phenylalanine-ammonia lyase; PAL

Zheng, W.; Miao, K.; Zhang, Y.; Pan, S.; Zhang, M.; Jiang, H. Nitric oxide mediates the fungal-elicitor-enhanced biosynthesis of antioxidant polyphenols in submerged cultures of Inonotus obliquus (2009), Microbiology, 155, 3440-3448.
Organisms: Inonotus obliquus
Substrates and products: L-phenylalanine -> (E)-cinnamate + NH3
Activators (+): jasmonic acid (jasmonic acid addition enhances PAL activity)
Expression: down-regulated (pretreatment of mycelia with 2-(4-carboxyphenyl)-4,4,5,5-tetramethylimidazoline-1-oxyl-3-oxide or aminoguanidine suppresses PAL activity)
Source tissue: mycelium
Names used: PAL

Guo, J.; Wang, M. Characterization of the phenylalanine ammonia-lyase gene (SlPAL5) from tomato (Solanum lycopersicum L.) (2009), Mol. Biol. Rep., 36, 1579-1585.
Organisms: Solanum lycopersicum
Protein: PAL (P35511)
Substrates and products: L-phenylalanine -> (E)-cinnamate + NH3
Expression: down-regulated (From 5 days post-anthesis to the onset of ripening PAL5 expression decreases gradually. PAL5 transcript level decreases after abscisic acid treatment (0.1 mM). Treatment with 10 mM H2O2 causes the PAL5 transcript level to decrease after 3 h, a similar decrease is observed for the PAL5 transcript after exposure to 0.05 mM methyl viologen for 3 h); up-regulated (in response to 200 mM NaCl and 200 mM mannitol treatment the PAL5 transcript increases significantly after 1 h of treatment and begins to decline gradually from then on)
Names used: PAL5 (isoform)

Hsieh, L.S.; Hsieh, Y.L.; Yeh, C.S.; Cheng, C.Y.; Yang, C.C.; Lee, P.D. Molecular characterization of a phenylalanine ammonia-lyase gene (BoPAL1) from Bambusa oldhamii (2010), Mol. Biol. Rep., 38, 283-290.
Organisms: Bambusa oldhamii
Protein: PAL1 (Q6ST23)
Substrates and products: L-phenylalanine -> (E)-cinnamate + NH3
KM: 1.01 mM for L-phenylalanine (recombinant enzyme, in 50 mM Tris-HCl, pH 8.5, at 37°C)
kcat: 10.11 s-1 for L-phenylalanine (recombinant enzyme, in 50 mM Tris-HCl, pH 8.5, at 37°C)
kcat/KM: 10 mM-1 s-1 for L-phenylalanine (recombinant enzyme, in 50 mM Tris-HCl, pH 8.5, at 37°C)
Source tissue: shoot
Subunits: homotetramer (4 * 80000, subunit, SDS-PAGE)
Molecular weight: 76950 Da (subunit, calculated from amino acid sequence); 80000 Da (4 * 80000, subunit, SDS-PAGE); 323000 Da (gel filtration)
pH optimum: 9
pH range: 7.5-10.5
Temperature optimum: 50 °C
Temperature range: 40-70 °C
Cloning: expressed in Pichia pastoris strain X-33
Purification: HiTrap Ni2+-chelating column chromatography
Names used: EC 4.3.1.5 (formerly); PAL1 (isoform)

Wada, K.C.; Kondo, H.; Takeno, K. Obligatory short-day plant, Perilla frutescens var. crispa can flower in response to low-intensity light stress under long-day conditions (2010), Physiol. Plant., 138, 339-345.
Organisms: Perilla frutescens
Inhibitors (-): aminooxyacetic acid; L-2-aminooxy-3-phenylpropionic acid
Names used: PAL
Organism: variant crispa

Osakabe, Y.; Osakabe, K.; Chiang, V.L. Characterization of the tissue-specific expression of phenylalanine ammonia-lyase gene promoter from loblolly pine (Pinus taeda) in Nicotiana tabacum (2009), Plant Cell Rep., 28, 1309-1317.
Organisms: Pinus taeda
Protein: PAL (P52777) (loblolly pine, genotype no. 1932)
Natural substrates and products: L-phenylalanine -> (E)-cinnamate + NH3
Source tissue: stem
Cloning: expressed in Nicotiana tabacum
Names used: EC 4.3.1.5 (formerly); PAL

Kovacik, J.; Gruz, J.; Backor, M.; Strnad, M.; Repcák, M. Salicylic acid-induced changes to growth and phenolic metabolism in Matricaria chamomilla plants (2009), Plant Cell Rep., 28, 135-143.
Organisms: Matricaria chamomilla
Substrates and products: L-phenylalanine -> (E)-cinnamate + NH3
Inhibitors (-): salicylic acid (PAL activity decreases with prolonged exposure to 0.25 mM salicylic acid indicating its inhibition)
Expression: up-regulated (0.25 mM salicylic acid sharply increases phenylalanine ammonia-lyase activity (24 h after application))
Source tissue: leaf; root
Names used: EC 4.3.1.5 (formerly); PAL

McInnis, S.; Clemens, S.; Kermode, A. The ornamental variety, Japanese striped corn, contains high anthocyanin levels and PAL specific activity: Establishing the potential for development of an oral therapeutic (2009), Plant Cell Rep., 28, 503-515.
Organisms: Zea mays
Protein: PAL1 (Q8VXG7) (cultivars Japanese Striped corn and Indian Blue corn)
Substrates and products: L-phenylalanine -> (E)-cinnamate + NH3
Activators (+): at low concentrations of indole butyric acid (0.0001 and 0.001 mM), there is no significant stimulatory effect on PAL specific activity
Inhibitors (-): indole butyric acid (at concentrations higher than 0.001 mM there is inhibitory effect on PAL specific activity)
Specific activity: 0.0256 µmol/min/mg (average PAL-specific activity of roots from 46-days-old plants)
Source tissue: dry seeds of both varieties have no PAL activity; root (the root tissues of the corn variety Japanese Striped corn contain greater levels of PAL gene transcripts and PAL activities, compared to those of the shoot tissues); seedling (the PAL activity of young seedlings of the corn variety Indian Blue corn is generally 30-50% lower than those of cultivar Japanese Striped corn seedlings at equivalent growth stages); shoot (the shoot tissues of the corn variety Japanese Striped corn contain lower levels of PAL gene transcripts and PAL activities, compared to those of the root tissues)
Stability: roots retain 90% of their PAL activity after freeze-drying and about 40-60% activity after freeze-drying and a subsequent 15-week storage at 4°C
Storage: 22°C, freeze-dried root material, approximately 67% loss of activity
Names used: EC 4.3.1.5 (formerly); PAL

Adams-Phillips, L.; Briggs, A.G.; Bent, A.F. Disruption of poly(ADP-ribosyl)ation mechanisms alters responses of Arabidopsis to biotic stress (2010), Plant Physiol., 152, 267-280.
Organisms: Arabidopsis thaliana
Substrates and products: L-phenylalanine -> (E)-cinnamate + NH3
Inhibitors (-): L-alpha-aminooxy-beta-phenylpropionic acid
Expression: down-regulated (treatment of seedlings with 5 mM 3-aminobenzamide significantly reduces PAL activity in elf18-elicited seedlings)
Source tissue: seedling
Names used: PAL

Hsieh, L.S.; Yeh, C.S.; Pan, H.C.; Cheng, C.Y.; Yang, C.C.; Lee, P.D. Cloning and expression of a phenylalanine ammonia-lyase gene (BoPAL2) from Bambusa oldhamii in Escherichia coli and Pichia pastoris (2010), Protein Expr. Purif., 71, 224-230.
Organisms: Bambusa oldhamii
Protein: PAL2 (C0LL35) (PAL2 (C0LL35): isoform Pal2)
Substrates and products: L-Phe -> (E)-cinnamate + NH3; L-phenylalanine -> (E)-cinnamate + NH3; L-phenylalanine -> (E)-cinnamate + NH3 (assay at pH 8.5, 37°C, reaction terminated by addition of HCl); L-Tyr is a poor substrate
Cofactors: PAL2 sequence containes a conserved active site motif, the Ala-Ser-Gly triad, which can be converted into a 3,5-dihydro-5-methylidine-4H-imidazol-4-one prosthetic group
KM: 0.25 mM for L-phenylalanine (recombinant enzyme expressed in Escherichia coli); 0.25 mM for L-phenylalanine (recombinant enzyme expressed in Escherichia coli, at 37°C and pH 8.5); 0.25 mM for L-Phe (recombinant protein from Escherichia coli, pH 8.5, 37°C); 0.331 mM for L-phenylalanine (recombinant enzyme expressed in Pichi pastoris); 0.331 mM for L-phenylalanine (recombinant enzyme expressed in Pichia pastoris, at 37°C and pH 8.5); 0.331 mM for L-Phe (recombinant protein from Pichia pastoris, pH 8.5, 37°C)
kcat: 10.12 s-1 for L-phenylalanine (recombinant enzyme expressed in Escherichia coli); 10.12 s-1 for L-phenylalanine (recombinant enzyme expressed in Escherichia coli, at 37°C and pH 8.5); 10.12 s-1 for L-Phe (recombinant protein from Escherichia coli, pH 8.5, 37°C); 16.04 s-1 for L-phenylalanine (recombinant enzyme expressed in Pichi pastoris); 16.04 s-1 for L-phenylalanine (recombinant enzyme expressed in Pichia pastoris, at 37°C and pH 8.5); 16.04 s-1 for L-Phe (recombinant protein from Pichia pastoris, pH 8.5, 37°C)
kcat/KM: 4.05 mM-1 s-1 for L-phenylalanine (recombinant enzyme expressed in Escherichia coli); 4.85 mM-1 s-1 for L-phenylalanine (recombinant enzyme expressed in Pichi pastoris); 40.5 mM-1 s-1 for L-Phe (recombinant protein from Escherichia coli, pH 8.5, 37°C); 48.5 mM-1 s-1 for L-Phe (recombinant protein from Pichia pastoris, pH 8.5, 37°C)
Specific activity: 0.19 µmol/min/mg (crude recombinant extract from Escherichia coli, at 37°C and pH 8.5); 0.41 µmol/min/mg (crude recombinant extract from Pichia pastoris, at 37°C and pH 8.5); 3.76 µmol/min/mg (recombinant enzyme from Pichia pastoris, after 9.1fold purification, at 37°C and pH 8.5); 3.76 µmol/min/mg (recombinant protein from Pichia pastoris, pH 8.5, 37°C); 3.77 µmol/min/mg (recombinant enzyme expressed in Escherichia coli); 3.77 µmol/min/mg (recombinant protein from Escherichia coli, pH 8.5, 37°C); 3.78 µmol/min/mg (recombinant enzyme from Escherichia coli, after 19.4fold purification, at 37°C and pH 8.5)
Source tissue: shoot
Subunits: homotetramer (4 * 80000, SDS-PAGE); tetramer (4 * 80000, SDS-PAGE); tetramer (4 * 76970, calculated, 4 * 80000, SDS-PAGE of recombinant protein with His-tag)
Molecular weight: 76970 Da (subunit, calculated from amino acid sequence); 76970 Da (4 * 76970, calculated, 4 * 80000, SDS-PAGE of recombinant protein with His-tag); 80000 Da (4 * 80000, SDS-PAGE); 80000 Da (4 * 76970, calculated, 4 * 80000, SDS-PAGE of recombinant protein with His-tag); 330000 Da (gel filtration); 330000 Da (SDS-PAGE); 330000 Da (PAGE and gel filtration)
pH optimum: 8.5 (recombinant enzyme expressed in Escherichia coli); 8.5-9; 9 (recombinant enzyme expressed in Pichi pastoris)
Temperature optimum: 50 °C (recombinant enzyme expressed in Escherichia coli); 50-60 °C; 60 °C (recombinant enzyme expressed in Pichi pastoris)
Cloning: expressed in Pichia pastoris strain X-33 and Escherichia coli Top10 cells; expression in Escherichia coli an Pichia pastoris; expression in Escherichia coli and Pichia pastoris
Purification: HiTrap affinity chromatography; Ni-IDA column column chromatography; recombinant protein from Escherichia coli
Names used: EC 4.3.1.5 (formerly); PAL; PAL2; phenylalanine ammonia-lyase

Tuan, P.A.; Park, N.I.; Li, X.; Xu, H.; Kim, H.H.; Park, S.U. Molecular cloning and characterization of phenylalanine ammonia-lyase and cinnamate 4-hydroxylase in the phenylpropanoid biosynthesis pathway in garlic (Allium sativum) (2010), J. Agric. Food Chem., 58, 10911-10917.
Organisms: Allium sativum
Protein: PAL (E3T9X0)
Source tissue: bulb (low expression); root (higest expression)
Subunits: x * 77000, calculated
Molecular weight: 77000 Da (x * 77000, calculated)

Park, J.H.; Park, N.I.; Xu, H.; Park, S.U. Cloning and characterization of phenylalanine ammonia-lyase and cinnamate 4-hydroxylase and pyranocoumarin biosynthesis in Angelica gigas (2010), J. Nat. Prod., 73, 1394-1397.
Organisms: Angelica gigas
Protein: PAL (F4YRL1)
Expression: up-regulated (induced most strongly in response to 300 microM methyl jasmonate treatment at 6 h)
Source tissue: root (highly expressed in fine roots)
Subunits: x * 67020, calculated
Molecular weight: 67020 Da (x * 67020, calculated)

Pawlak-Sprada, S.; Arasimowicz-Jelonek, M.; Podgorska, M.; Deckert, J. Activation of phenylpropanoid pathway in legume plants exposed to heavy metals. Part I. Effects of cadmium and lead on phenylalanine ammonia-lyase gene expression, enzyme activity and lignin content (2011), Acta Biochim. Pol., 58, 211-216.
Organisms: Glycine max, Lupinus luteus
Metals and ions: Cd2+ (treatment of roots leads to decrease in mRNA level and increase in enzyme activity) [Lupinus luteus]; Cd2+ (treatment of roots leads to increase in mRNA level and in enzyme activity. The increase in activity is not directly correlated with the increase in mRNA) [Glycine max]; Pb2+ (treatment of roots leads to increase in mRNA level and in enzyme activity. The increase in activity is not directly correlated with the increase in mRNA) [Lupinus luteus, Glycine max]
Expression: down-regulated (PAL mRNA level is lower in seedlings growing in the presence of Cd2+ than in the control) [Lupinus luteus]; up-regulated (PAL mRNA level is higher in seedlings growing in the presence of Pb2+ than in the control. The increase in activity is not directly correlated with the increase in mRNA) [Lupinus luteus]; up-regulated (PAL mRNA level is higher in soybean roots growing in the presence of Cd2+ or Pb2+ than in the control. The highest amount of mRNA coding for PAL is observed in the presence of 15 mg/l of Cd2+ or 50 mg/l of Pb2+. The increase in activity is not directly correlated with the increase in mRNA) [Glycine max]
Source tissue: root [Glycine max]; seedling [Lupinus luteus]
Names used: PAL [Lupinus luteus]

Tao, J.; Cao, C.; Zhao, D.; Zhou, C.; Liang, G. Molecular analysis and expression of phenylalanine ammonia-lyase from poinsettia (Euphorbia pulcherrima willd.) (2011), Afr. J. Biotechnol., 10, 126-135.
Organisms: Euphorbia pulcherrima, Euphorbia pulcherrima willd.
Protein: PAL (B9VR52) [Euphorbia pulcherrima, Euphorbia pulcherrima willd.]
Source tissue: bract (high expression, expression levels increase in the order green leaves, turning color leaves, bracts. Diurnal variation of PAL expression level in bracts exhibits two highest peaks at 9:00 and 18:00, respectively, and reaches the lowest level at 12:00 in a clear day) [Euphorbia pulcherrima]; leaf (low expression, expression levels increase in the order green leaves, turning color leaves, bracts) [Euphorbia pulcherrima]; root (high expression) [Euphorbia pulcherrima]; stem (low expression) [Euphorbia pulcherrima]
Names used: PAL [Euphorbia pulcherrima]

Gubica, T.; Pe?ka, A.; Pa?ka, K.; Temeriusz, A.; Ka?ska, M. The influence of cyclomaltooligosaccharides (cyclodextrins) on the enzymatic decomposition of L-phenylalanine catalyzed by phenylalanine ammonia-lyase (2011), Carbohydr. Res., 346, 1855-1859.
Organisms: Rhodotorula glutinis
Inhibitors (-): cyclomaltoheptaose; cyclomaltohexaose; heptakis(2,3,6-tri-O-methyl)cyclomaltoheptaose; heptakis(2,3-di-O-methyl)cyclomaltoheptaose (competitive and noncompetitive inhibition); hexakis(2,3,6-tri-O-methyl)cyclomaltohexaose; hexakis(2,3-di-O-methyl)cyclomaltohexaose (competitive and noncompetitive inhibition, activation at 2 and 3 mM); cyclodextrins show mixed inhibition, both competitive and noncompetitive, but they also act as activators for selected concentrations. The inhibitory effect of cyclodextrins is connected with the decrease of substrate concentration and unfavourable influence on the flexibility of the enzyme molecules. On the other hand, the activating effect is connected with the decrease of product concentration i.e. the product is an inhibitor of the enzymatic reaction under investigation
Source tissue: commercial preparation

Bauer, N.; Fulgosi, H.; Jelaska, S. Overexpression of phenylalanine ammonia-lyase in transgenic roots of Coleus blumei alters growth and rosmarinic acid synthesis (2011), Food Technol. Biotechnol., 49, 24-31.
Organisms: Arabidopsis thaliana
Protein: PAL1 (P35510) (isoform Pal1)
Cloning: overexpression in Coleus blumei
Application: agriculture transgenic roots of Coleus blumei, harbouring the Arabidopsis thaliana PAL1 gene, under the control of the CaMV 35S promoter, show disparate phenylalanine ammonia-lyase activities ranging from 67 to 350%, compared to wild-type roots. Growth rates significantly differ, with the lowest in transgenic roots exerting augmented phenylalanine ammonia-lyase activity. Transgenic roots with high phenylalanine ammonia-lyase activity have lower growth rates, lower amounts of total phenolics, rosmarinic acid, i.e. the major phenolic compound in Coleus blumei and chlorogenic acid, but increased amounts of caffeic acid. There is no increase in total phenolics and rosmarinic acid content after feeding transgenic roots with casein enzymatic hydrolysate and L-tyrosine Arabidopsis thaliana
Names used: PAL1

Chon, S.U.; Boo, H.O.; Heo, B.G.; Gorinstein, S. Anthocyanin content and the activities of polyphenol oxidase, peroxidase and phenylalanine ammonia-lyase in lettuce cultivars (2012), Int. J. Food Sci. Nutr., 63, 45-48.
Organisms: Lactuca sativa
Function: physiological function (activities of polyphenol oxidase and PAL are highest after cultivation at low day/night temperatures of 20/13°C, as is anthocyanin content)
Expression: activities of polyphenol oxidase and PAL are highest after cultivation at low day/night temperatures of 20/13°C, as is anthocyanin content
Source tissue: leaf

Zhang, B.Z.; Cui, J.D.; Zhao, G.X.; Jia, S.R. Modeling and optimization of phenylalanine ammonia lyase stabilization in recombinant Escherichia coli for the continuous synthesis of L-phenylalanine on the statistical-based experimental designs (2010), J. Agric. Food Chem., 58, 2795-2800.
Organisms: Rhodotorula toruloides
Cloning: expression in Escherichia coli
Application: synthesis (improvement of recombinant phenylalanine ammonia-lyase stability in Escherichia coli during the enzymatic methods of L-phenylalanine production. The optimum values for testing variables are 13.04 mM glycerol, 1.87 mM sucrose, 4.09 mM DTT, and 69 mM Mg2+. The maximum phenylalanine ammonia-lyase activity is retained as 67.73 units/g after three successive cycles of bioconversion. In comparison to initial phenylalanine ammonia-lyase activity, the loss of phenylalanine ammonia-lyase activity was only 22%. Phenylalanine ammonia-lyase activity is enhanced about 23% in comparison to the control)

Noda, S.; Miyazaki, T.; Miyoshi, T.; Miyake, M.; Okai, N.; Tanaka, T.; Ogino, C.; Kondo, A. Cinnamic acid production using Streptomyces lividans expressing phenylalanine ammonia lyase (2011), J. Ind. Microbiol. Biotechnol., 38, 643-648.
Organisms: Streptomyces maritimus
Cloning: expression in Streptomyces lividans
Application: synthesis (heterologous expression of enzyme in Streptomyces lividans. After 4 days of cultivation using glucose as carbon source, the maximal level of cinnamic acid reaches 210 mg/l. When glycerol is used as carbon source az 30 g/l, the maximal level of produced cinnamic acid reaches 450 mg/l. Using raw starch, xylose or xylan as carbon source, the maximal level of cinnamic acid reaches 460, 300, and 130 mg/l, respectively)

Song, J.; Wang, Z. RNAi-mediated suppression of the phenylalanine ammonia-lyase gene in Salvia miltiorrhiza causes abnormal phenotypes and a reduction in rosmarinic acid biosynthesis (2011), J. Plant Res., 124, 183-192.
Organisms: Salvia miltiorrhiza
Function: physiological function (suppression of PAL by RNAi leads to plants exhibiting phenotypes such as stunted growth, delayed root formation, altered leaves, and reduced lignin deposition. The total phenolic content is decreased by 20-70% in PAL-suppressed lines, and is accompanied by lower PAL activity. Down-regulation of PAL also affects the expression of cinnamate 4-hydroxylase, 4-coumarate:coenzyme A ligase2, and tyrosine aminotransferase, related genes in the rosmarinic acid pathway. Rosmarinic acid and salvianolic acid B are markedly reduced in PAL-suppressed lines)

Jiang, Y.; Xia, N.; Li, X.; Shen, W.; Liang, L.; Wang, C.; Wang, R.; Peng, F.; Xia, B. Molecular cloning and characterization of a phenylalanine ammonia-lyase gene (LrPAL) from Lycoris radiata (2011), Mol. Biol. Rep., 38, 1935-1940.
Organisms: Lycoris radiata
Protein: PAL (B9VU66)
Expression: up-regulated (transcript levels in leaves are significantly induced by methyl jasmonate, nitric oxide, and salicylic acid)
Source tissue: flower (transcript levels are higher in bud flowers and wilting flowers than in blooming flowers)

Hu, G.; Jia, J.; Hur, Y.; Chung, Y.; Lee, J.; Yun, D.; Chung, W.; Yi, G.; Kim, T.; Kim, D. Molecular characterization of phenylalanine ammonia lyase gene from Cistanche deserticola (2010), Mol. Biol. Rep., 38, 3741-3750.
Organisms: Cistanche deserticola
Protein: PAL1 (D3Y5L6) (isoform PAL1)
Substrates and products: L-Phe -> (E)-cinnamate + NH3; no substrate: L-Tyr
Metals and ions: Cs+ (1 mM, weak enhancement); Mn2+ (1 mM, weak enhancement)
Inhibitors (-): 2-aminoindan-2-phosphonic acid (competitive, specific inhibitor); chlorogenic acid (uncompetitive); Cinnamic acid (mixed type); cinnamyl alcohol (uncompetitive); coniferyl alcohol (competitive); coniferyl aldehyde (competitive); coumaric acid (uncompetitive); Hg2+ (1 mM, 65% loss of activity); not inhibitory: tyrosol, caffeic acid; Pb2+ (1 mM, 50% loss of activity); salidroside (competitive); Zn2+ (1 mM, 65% loss of activity)
Ki: 0.000056 mM for 2-aminoindan-2-phosphonic acid (pH 8.5, 55°C); 0.008 mM for Cinnamic acid (pH 8.5, 55°C); 0.013 mM for coniferyl aldehyde (pH 8.5, 55°C); 0.017 mM for salidroside (pH 8.5, 55°C); 0.032 mM for coniferyl alcohol (pH 8.5, 55°C); 0.032 mM for coumaric acid (pH 8.5, 55°C); 0.037 mM for cinnamyl alcohol (pH 8.5, 55°C); 0.043 mM for chlorogenic acid (pH 8.5, 55°C)
KM: 0.101 mM for L-Phe (pH 8.5, 55°C)
kcat: 3.36 s-1 for L-Phe (pH 8.5, 55°C)
kcat/KM: 33.17 mM-1 s-1 for L-Phe (pH 8.5, 55°C)
Subunits: x * 94000, SDS-PAGE of recombinant protein with GST-tag
Molecular weight: 94000 Da (x * 94000, SDS-PAGE of recombinant protein with GST-tag)
pH optimum: 8.5
Temperature optimum: 55 °C
Thermal stability: 70 °C (20 min, retains more than 85% of activity); 75 °C (20 min, loss of more than 85% of activity)
Cloning: expression in Escherichia coli
Names used: PAL1